phosphatidylethanolamine (18:1(9Z)/18:1(9Z)) (cpd30473) in ModelSEED biochemistry

Formed in:
- H2O [inside] + ATP [inside] + phosphatidylethanolamine (18:1(9Z)/18:1(9Z)) [inside] => ADP [inside] + Phosphate [inside] + H+ [inside] + phosphatidylethanolamine (18:1(9Z)/18:1(9Z)) [outside] (rxn34437)
- Oleoyl-CoA + 1-Acyl-sn-glycero-3-phosphoethanolamine (18:1(9Z)) <=> CoA + phosphatidylethanolamine (18:1(9Z)/18:1(9Z)) (rxn35150)
- CDPethanolamine + 1,2-Diacyl-sn-glycerol (1,2-di-(9Z)-octadecenoyl, 18:1(9Z)/18:1(9Z)) <=> CMP + H+ + phosphatidylethanolamine (18:1(9Z)/18:1(9Z)) (rxn35163)
Consumed in:
- 2 NADH + O2 + 2 H+ + phosphatidylethanolamine (18:1(9Z)/18:1(9Z)) <=> 2 H2O + 2 NAD + phosphatidylethanolamine (18:1(9Z)/18:2(9Z,12Z)) (rxn35018)
- H2O + phosphatidylethanolamine (18:1(9Z)/18:1(9Z)) <=> H+ + 1-Acyl-sn-glycero-3-phosphoethanolamine (18:1(9Z)) + octadecenoate (18:1(9Z)) (rxn35191)
- H2O + phosphatidylethanolamine (18:1(9Z)/18:1(9Z)) <=> H+ + Aminoethanol + 1,2-di-(9Z)-octadecenoyl-sn-glycerol 3-phosphate (rxn35204)